Organism: Mus musculus
Source: MitoCarta3.0 (Rath et al. 2021, PMID:33174596)

Members (6):
- Abat (4-aminobutyrate aminotransferase): (matrix)
- Adhfe1 (alcohol dehydrogenase, iron containing, 1): (matrix)
- Akr7a5 (aldo-keto reductase family 7, member A5): (matrix)
- Aldh5a1 (aldhehyde dehydrogenase family 5, subfamily A1): (matrix)
- Aldh9a1 (aldehyde dehydrogenase 9, subfamily A1): (matrix)
- Glud1 (glutamate dehydrogenase 1): (matrix)

Mitochondrial pathway: GABA metabolism
Parent terms: is a Amino acid metabolism
